EC 3.4.23.48: plasminogen activator Pla (BRENDA) (part 1 of 2)

Kienle, Z.; Emody, L.; Svanborg, C.; O'Toole, P.W. Adhesive properties conferred by the plasminogen activator of Yersinia pestis (1992), J. Gen. Microbiol., 138, 1679-1687.
Organisms: Yersinia pestis
Natural substrates and products: plasminogen + H2O -> plasmin + ? (Pla has the additional ability to bind to the basement membrane component type IV collagen rendering adhesive properties to Yersina pestis cells)
Cloning: expression of 9.5 kb plasmid harboring the Pla gene in Escherichia coli

Lahteenmaki, K.; Virkola, R.; Saren, A.; Emody, L.; Korhonen, T.K. Expression of plasminogen activator Pla of Yersinia pestis enhances bacterial attachment to the mammalian extracellular matrix (1998), Infect. Immun., 66, 5755-5762.
Organisms: Yersinia pestis
Protein: Pla is encoded on the 9.5 kb pesticin or Pst plasmid pPCP1; expression of Pla enhances bacterial adhesiveness to basement membranes and to laminin
Natural substrates and products: C3 protein of complement system + H2O -> fragments of C3 protein of complement system; plasminogen + H2O -> plasmin + ? (Pla also expresses a weak coagulase activity)
Localisation: outer membrane

Kutyrev, V.; Mehigh, R.J.; Motin, V.L.; Pokrovskaya, M.S.; Smirnov, G.B.; Brubaker, R.R. Expression of the plague plasminogen activator in Yersinia pseudotuberculosis and Escherichia coli (1999), Infect. Immun., 67, 1359-1367.
Organisms: Yersinia pestis
Protein: Pla is encoded on the 9.5 kb pesticin or Pst plasmid pPCP1
Natural substrates and products: Yersinia outer proteins + H2O -> fragments of Yersinia outer proteins
Subunits: alpha-Pla, x * 32600, a transient 34600 Da primary Pla product is processed upon insertion into the outer membrane to yield alpha-Pla, deduced from nucleotide sequence
Molecular weight: 32600 Da (alpha-Pla, x * 32600, a transient 34600 Da primary Pla product is processed upon insertion into the outer membrane to yield alpha-Pla, deduced from nucleotide sequence)
Cloning: expression in Escherichia coli and Yersinia pseudotuberculosis

Lahteenmaki, K.; Kukkonen, M.; Korhonen, T.K. The Pla surface protease/adhesin of Yersinia pestis mediates bacterial invasion into human endothelial cells (2001), FEBS Lett., 504, 69-72.
Organisms: Yersinia pestis
Protein: Pla mediates bacterial invasion into human endothelial cells independently of its proteolytic activity
Natural substrates and products: plasminogen + H2O -> plasmin + ? (Pla belongs to the omptin family of enterobacterial surface proteases and is responsible for the highly efficient invasion of the plague bacterium from the subcutaneous infection site into the circulation)
Localisation: outer membrane
Variants: D206A (proteolytic activity is abolished); S99A (proteolytic activity is abolished)
Cloning: expression in Escherichia coli

Kukkonen, M.; Lahteenmaki, K.; Suomalainen, M.; Kalkkinen, N.; Emody, L.; Lang, H.; Korhonen, T.K. Protein regions important for plasminogen activation and inactivation of a2-antiplasmin in the surface protease Pla of Yersinia pestis (2001), Mol. Microbiol., 40, 1097-1111.
Organisms: Yersinia pestis
Natural substrates and products: human alpha2-antiplasmin + H2O -> fragments of alpha2-antiplasmin
Variants: D206A (1.3% of wild-type plasminogen activation); D212R (111% of wild-type plasminogen activation); D84A (3.7% of wild-type plasminogen activation); D86A (3.5% of wild-type plasminogen activation); D97A (56% of wild-type plasminogen activation); E217S (52% of wild-type plasminogen activation); F215Y (42% of wild-type plasminogen activation); H101V (0.8% of wild-type plasminogen activation); H108V (121% of wild-type plasminogen activation); H203V (109% of wild-type plasminogen activation); H208V (1.7% of wild-type plasminogen activation); H28V (125% of wild-type plasminogen activation); H98V (94% of wild-type plasminogen activation); K218A (103% of wild-type plasminogen activation); K240A (151% of wild-type plasminogen activation); K249A (132% of wild-type plasminogen activation); K254A (90% of wild-type plasminogen activation); K262A (85% of wild-type plasminogen activation); K280A (98% of wild-type plasminogen activation); L213I (123% of wild-type plasminogen activation); M210G (58% of wild-type plasminogen activation); R211K (11% of wild-type plasminogen activation); S267A (108% of wild-type plasminogen activation); S77A (133% of wild-type plasminogen activation); S99A (1% of wild-type plasminogen activation)
Subunits: Pla occurs in 3 processed forms of alpha-Pla, beta-Pla and gamma-Pla, of which alpha-Pla with an apparant molecular mass of 37000 Da, corresponds to full-size mature Pla, and beta-Pla and gamma-Pla with molecular weights of 31000 Da and 35000 Da respectively, are thought to result from processing of alpha-Pla, beta-Pla may result from an autoprocessing event

Lahteenmaki, K.; Kuusela, P.; Korhonen, T.K. Bacterial plasminogen activators and receptors (2001), FEMS Microbiol. Rev., 25, 531-552.
Organisms: Mammalia, Mycobacterium tuberculosis, Yersinia pestis, Streptococcus uberis
Protein: tissue-type plasminogen activator and urokinase [Mammalia]; mechanism of plasminogen activation is not known [Streptococcus uberis]
Natural substrates and products: plasminogen + H2O -> plasmin + ? (activates plasminogen by cleaving the Arg560-Val561 bond) [Mammalia, Yersinia pestis]
Inhibitors (-): PAI-1 (inhibition of tissue-type plasminogen activator and urokinase) [Mammalia]; PAI-2 (inhibition of urokinase) [Mammalia]
Subunits: Pla occurs in 3 processed forms of alpha-Pla, beta-Pla and gamma-Pla, of which alpha-Pla with an apparant molecular mass of 37000 Da, corresponds to full-size mature Pla, and beta-Pla and gamma-Pla with molecular weights of 31000 Da and 35000 Da respectively, are thought to result from processing of alpha-Pla, beta-Pla may result from an autoprocessing event [Yersinia pestis]

Benedek, O.; Bene, J.; Melegh, B.; Emody, L. Mapping of possible laminin binding sites of Y. pestis plasminogen activator (Pla) via phage display (2003), Adv. Exp. Med. Biol., 529, 101-104.
Organisms: Yersinia pestis
Organism: YPYIPTL and WSLLTPA are possible laminin binding patterns of Pla

Lobo, L.A. Adhesive properties of the purified plasminogen activator Pla of Yersinia pestis (2006), FEMS Microbiol. Lett., 262, 158-162.
Organisms: Yersinia pestis
Substrates and products: plasminogen + H2O -> plasmin + ?
Purification: purification of a His6-tagged fusion protein from Escherichia coli and reconstitution with lipopolysaccharide to an enzymatically active form. Purified His-tagged enzyme is coated onto fluorescent micro-particles and expresses plasminogen activity. The enzyme molecules have intrinsic adhesive properties. The purified transmembrane proteins coated onto fluorescence micro-particles can be used for functional assays

Korhonen, T.K.; Lahteenmaki, K.; Kukkonen, M.; Lang, H. Plasminogen activator of Yersinia pestis (2004), Handbook of proteolytic enzymes (Barrett, A. J. , Rawlings, N. D. , Woessner, J. F. , eds. ) Academic Press, 1, 217-219.
Organisms: Yersinia pestis
Natural substrates and products: plasminogen activator Pla is essential for the spread of Yersinia pestis from the subcutaneous infection site into circulation, and the proteolytic activation of plasminogen is involved in virulence function. In addition to proteolysis plasminogen activator Pla promotes bacterial adhesion to mammalian extracellular matrices and epithelial cells as well as bacterial invasion into eukayotic cells. Laminin functions as an adhesion target for plasminogen activator Pla, which also expresses a lower adhesion affinity for heparan sulfate proteoglycan. the adhesion targets are not directly degraded by plasminogen activator Pla, but Pla-mediated generation of plasmin leads to their degradation
Substrates and products: complement protein C3 + H2O -> ?; no degradation of Val-Leu-Lys-p-nitroanilide. Plasminogen activator degrades outer membrane proteins of Yersinia cell surface and exhibits a weak coagulase activity. In addition to proteolysis plasminogen activator Pla promotes bacterial adhesion to mammalian extracellular matrices and epithelial cells as well as bacterial invasion into eukaryotic cells. Laminin functions as an adhesion target for plasminogen activator Pla, which also expresses a lower adhesion affinity for heparan sulfate proteoglycan. The adhesion targets are not directly degraded by plasminogen activator Pla, but Pla-mediated generation of plasmin leads to their degradation; plasminogen + H2O -> plasmin + ? (cleavage of Arg560-/-Val561); serpin alpha2-antiplasmin + H2O -> ?
KM: 0.000145 mM for plasminogen
kcat: 0.0035 s-1 for plasminogen
Localisation: membrane (outer membrane protein)
Post-translational modification: proteolytic modification (plasminogen activator Pla is autoprocessed at the C-terminus. This does not enhance plasminogen activation)
Molecular weight: 31000 Da (plasminogen activator Pla exhibits three molecular forms: alpha-Pla with an MW of 35000 Da, beta-Pla of 33000 Da and gamma-Pla with 31000 Da. the formation of beta-Pla from alpha-Pla results from autoprocessing at the residue Lys262. gamma-Pla most likely represents full-size mature Pla that has folded differently from alpha-Pla); 33000 Da (plasminogen activator Pla exhibits three molecular forms: alpha-Pla with an MW of 35000 Da, beta-Pla of 33000 Da and gamma-Pla with 31000 Da. the formation of beta-Pla from alpha-Pla results from autoprocessing at the residue Lys262. gamma-Pla most likely represents full-size mature Pla that has folded differently from alpha-Pla); 35000 Da (plasminogen activator Pla exhibits three molecular forms: alpha-Pla with an MW of 35000 Da, beta-Pla of 33000 Da and gamma-Pla with 31000 Da. the formation of beta-Pla from alpha-Pla results from autoprocessing at the residue Lys262. gamma-Pla most likely represents full-size mature Pla that has folded differently from alpha-Pla)

Benedek, O.; Khan, A.S.; Schneider, G.; Nagy, G.; Autar, R.; Pieters, R.J.; Emody, L. Identification of laminin-binding motifs of Yersinia pestis plasminogen activator by phage display (2005), Int. J. Med. Microbiol., 295, 87-98.
Organisms: Yersinia pestis
Natural substrates and products: plasminogen + H2O -> plasmin + ? (plasminogen activator is a surface virulence factor that contributes to the highly imvasive nature of the pathogen by binding various tissue matrix components)
Inhibitors (-): WSLLTPAand YPYIPLT inhibit laminin binding activity of plasmonogen activator
Variants: G178A/L179A (mutation decreases laminin binding in the YPYIPTL region); L65A/T66A/L67A (mutation decreases laminin binding in the WSLLTPA region)

Chromy, B.A.; Choi, M.W.; Murphy, G.A.; Gonzales, A.D.; Corzett, C.H.; Chang, B.C.; Fitch, J.P.; McCutchen-Maloney, S.L. Proteomic characterization of Yersinia pestis virulence (2005), J. Bacteriol., 187, 8172-8180.
Organisms: Yersinia pestis
Metals and ions: Ca2+ (plasminogen activator is upregulated at 37°C with calcium (2.4fold) and at 37°C without Ca2+ (2.8fold) compared to the case at 26°C with calcium)
Temperature range: 26-37 °C (plasminogen activator is upregulated at 37°C with calcium (2.4fold) and at 37°C without Ca2+ (2.8fold) compared to the case at 26°C with calcium)

Benedek, O.; Nagy, G.; Emody, L. Intracellular signalling and cytoskeletal rearrangement involved in Yersinia pestis plasminogen activator (Pla) mediated HeLa cell invasion (2004), Microb. Pathog., 37, 47-54.
Organisms: Yersinia pestis
Natural substrates and products: plasminogen activator plays a pivotal role in internalisation of bacteria by HeLa cells. Intracellular signalling and cytoskeletal rearrangement is involved in Yersinia pestis plasminogen activator mediated HeLa cell invasion

Agarkov, A.; Chauhan, S.; Lory, P.J.; Gilbertson, S.R.; Motin, V.L. Substrate specificity and screening of the integral membrane protease Pla (2008), Bioorg. Med. Chem. Lett., 18, 427-431.
Organisms: Yersinia pestis
Protein: pla (P17811) (non-pigmented avirulent strain of Yersinia pestis KIM, substrain D28, expressing plasminogen activator Pla and its pPCP-cured version, substrain D47)
Natural substrates and products: plasminogen + H2O -> plasmin + ?
Substrates and products: plasminogen + H2O -> plasmin + ? (identification and analysis of small-peptide substrates and inhibitors of plasminogen activator Pla by use of parallel synthesis and positional scanning)
Inhibitors (-): potential small-peptide inhibitors of plasminogen activator Pla screened by parallel synthesis and positional scanning, selected small-peptide substrates analyzed by examining ability to inhibit the conversion of plasminogen to plasmin in a fibrin plate assay and by application of a fluorimetric assay
Specific activity: peptide synthesis described, DABCYL/EDANS quencher/fluorophor system used, minimal substrate length determined, positional scan approach applied, peptide sequences tested as substrates and functional inhibitors listed, kinetics of cleavage of identified fluorescent substrates shown, fluorimetric assay and fibrinolytic assay applied, analysis of six-residue peptides and optimization studies of potential tripeptide substrates performed, inhibitory activity od selectetes small-peptides analyzed
Localisation: membrane (outer membrane)
Temperature optimum: 37 °C (fibrinolysin assay)
Cloning: BL21-DE3 used as a host to express recombinant protein, cloning into pBluescript SK+ to produce plasmid pBLA4L
Purification: recombinant plasminogen activator Pla, gel filtration
Names used: plasminogen activator Pla

Vranckx, L.; De Buck, E.; Anne, J.; Lammertyn, E. Legionella pneumophila exhibits plasminogen activator activity (2007), Microbiology, 153, 3757-3765.
Organisms: Legionella pneumophila, Legionella pneumophila Philadelphia
Protein: intracellularly grown in Acanthamoeba castellanii ATCC 30234 [Legionella pneumophila, Legionella pneumophila Philadelphia]
Natural substrates and products: plasminogen + H2O -> plasmin + ? (capacity to convert plasminogen into plasmin by the action of the outer-membrane Lpa protein determined) [Legionella pneumophila, Legionella pneumophila Philadelphia]
Substrates and products: D-Val-Leu-Lys-p-nitroanilide + H2O -> D-Val-Leu-Lys + p-nitroaniline (Lpa gene encoding a homologue of the plasminogen activator Pla of Yersinia pestis identified, described as a surface protease exhibiting plasminogen activator activity, plasminogen activity of inner and outer membranes measured) [Legionella pneumophila, Legionella pneumophila Philadelphia]
Specific activity: expression of Lpa gene shown in exponential and stationary growth phase, transcription shown to be directed by own promoter [Legionella pneumophila]
Localisation: membrane (outer membrane protein) [Legionella pneumophila]
Temperature optimum: 37 °C (plasminogen activity assay) [Legionella pneumophila]
Cloning: expressed in Escherichia coli TG1, strains BL21 and BL21(DE3)pLys used for expression of recombinant proteins [Legionella pneumophila]
Purification: recombinant protein, gel fitration [Legionella pneumophila]

Lathem, W.W.; Price, P.A.; Miller, V.L.; Goldman, W.E. A plasminogen-activating protease specifically controls the development of primary pneumonic plague (2007), Science, 315, 509-513.
Organisms: Yersinia pestis
Protein: pla (P17811) (wild-type strain CO92, isogenic strain lacking Pla (CO92 DELTA-pla) and complemented CO92 DELTA-pla strain)
Natural substrates and products: plasminogen + H2O -> plasmin + ?
Substrates and products: plasminogen + H2O -> plasmin + ? (plasminogen activator Pla shown to be essential to cause primary pneumonic plague, minor importance determined for dissemination during pneumonic plague than during bubonic plague, inhibition of plasminogen activator Pla expression shown to prolong survival of infected mice)
Specific activity: kinetics of infection summarized, lack of plasminogen activator Pla shown to delay the time to death resulting from respiratory infection of mice, plasminogen activator Pla shown to control proliferation of Yersinia pestis in the lungs but is not essential for bacteria to disseminate, aborted inflammation and activated lung repair shown in absence of expression of plasminogen activator Pla
Source tissue: lung (C57BL/6 mice infected with Yersinia pestis)
Cloning: tetracycline-responsive promoter system in Yersinia pestis applied to control primary pneumonic plague progression after activation/inhibition of plasminogen activator Pla expression
Names used: plasminogen activator Pla

Matero, P.; Pasanen, T.; Laukkanen, R.; Tissari, P.; Tarkka, E.; Vaara, M.; Skurnik, M. Real-time multiplex PCR assay for detection of Yersinia pestis and Yersinia pseudotuberculosis (2009), APMIS, 117, 34-44.
Organisms: Yersinia pestis
Application: analysis (multiplex real-time polymerase chain reaction assay for the detection of Yersinia pestis and Yersinia pseudotuberculosis using the Yersinia pestis pla gene coding for plasminogen activator and the ypo2088 gene. Assays are both sensitive and specific, the lower detection limit is 10-100 fg of extracted total DNA)

Zhang, S.S.; Park, C.G.; Zhang, P.; Bartra, S.S.; Plano, G.V.; Klena, J.D.; Skurnik, M.; Hinnebusch, B.J.; Chen, T. Plasminogen activator Pla of Yersinia pestis utilizes murine DEC-205 (CD205) as a receptor to promote dissemination (2008), J. Biol. Chem., 283, 31511-31521.
Organisms: Yersinia pestis
Natural substrates and products: the invasion of alveolar macrophages by Yersinia pestis depends both in vitro and in vivo on the expression of plasminogen activator Pla. Macrophages and transfectants expressing C-type lectin receptor DEC-205, but not their negative counterparts, phagocytose plasminogen activator Pla-expressing Yersinia pestis and Escherichia coli K12 more efficiently than Pla-negative controls. The interactions between Pla-expressing bacteria and DEC-205-expressing transfectants or alveolar macrophages can be inhibited by an anti-DEC-205 antibody. The blockage of the Pla-DEC-205 interaction reduces the dissemination of Yersinia pestis in mice

Yun, T.; Morrissey, J. Polyphosphate and omptins: Novel bacterial procoagulant agents (2009), J. Cell. Mol. Med., 13, 4146-4153.
Organisms: Yersinia pestis
Substrates and products: alpha2-antiplasmin + H2O -> ? (Pla inactivates the main physiologic inhibitor of plasmin); complement C3 + H2O -> ? (Pla proteolyzes complement C3 which may amiliorate the host inflammatory response by abolishing its chemoattractant properties); human Glu-plasminogen + H2O -> plasmin + ? (Pla activates Glu-plasminogen to plasmin, in vitro, TFPI is found to be a much better substrate for Pla than plasminogen); human tissue factor pathway inhibitor + H2O -> ? (Pla can proteolytically degrade TFPI, completely abrogating its anticoagulant function. In vitro, TFPI is found to be a much better substrate for Pla than plasminogen); zymogen factor VII + H2O -> factor VIIa (Pla proteolytically converts zymogen factor VII to the active form, factor VIIa. Pla activates factor VII about twice as fast as it activates plasminogen)
Activators (+): bacterial lipopolysaccharide (LPS is required for the enzymatic activity of omptins, and in particular, LPS with short O-antigen side chains (rough LPS) is required for omptin activity toward many exogenous macromolecular substrates. It is thought that an extended O-antigen side chain (smooth LPS) sterically interferes with substrate binding)
kcat: 0.0035 s-1 for human Glu-plasminogen (pH not specified in the publication, temperature not specified in the publication)
Function: malfunction (eliminating Pla expression in a fully virulent Yersinia pestis strain decreases its LD50 by 6 orders of magnitude in a mouse model of bubonic plague); malfunction (Pla deficient Yersinia pestis disseminate to regional lymph nodes after subcutaneous inoculation but do not cause the lymphadenopathy observed with wild-type Yersinia pestis infections); malfunction (survival of mice infected with Pla-deficient Yersinia pestis is greater than cohorts infected with wild-type Yersinia Pestis. Survival advantage is negated, if fibrinogen knockout mice are infected instead, directly implicating the host coagulation system as a target for Pla's role in virulence); physiological function (1. Pla expression results in attenuated inflammatory cell recruitment (particularly neutrophils) to infected lesions 2. Pla expression causes a structural derangement of infected lymph tissue characterized by lymphadenitis, necrosis, hemorrhage, thrombosis, and disorganized masses of infiltrating bacteria. 3. Pla expression promotes the systemic dissemination of the infection); physiological function (Pla works to accelerate the initiation phase of blood clotting by activating the first enzyme in blood clotting (factor VIIa) and inactivating its most important protease inhibitor in plasma (TFPI). This is highly reminiscent of the ability of Pla to activate plasminogen to plasmin and to inactivate its plasma inhibitor, alpha2-antiplasmin)
Localisation: outer membrane
Names used: Pla; plasminogen activator

Tsang, T.M.; Felek, S.; Krukonis, E.S. Ail binding to fibronectin facilitates Yersinia pestis binding to host cells and Yop delivery (2010), Infect. Immun., 78, 3358-3368.
Organisms: Yersinia pestis
Protein: strain KIM5-3001
Natural substrates and products: plasminogen + H2O -> plasmin + ?
Function: physiological function (Yersinia pestis binding to fibronectin is mediated through Ail protein and plasminogen activator Pla)
Names used: Pla

Haiko, J.; Kukkonen, M.; Ravantti, J.J.; Westerlund-Wikstroem, B.; Korhonen, T.K. The single substitution I259T, conserved in the plasminogen activator Pla of pandemic Yersinia pestis branches, enhances fibrinolytic activity (2009), J. Bacteriol., 191, 4758-4766.
Organisms: Yersinia pestis
Natural substrates and products: alpha2-antiplasmin + H2O; comment, then products: Pla inactivates alpha2-antiplasmin (not stated); plasminogen + H2O -> plasmin +
Substrates and products: alpha2-antiplasmin + H2O Pla inactivates alpha2-antiplasmin; products: (not stated); plasminogen + H2O -> plasmin +
Function: physiological function the outer membrane plasminogen activator Pla of Yersinia pestis is a central virulence factor in plague Yersinia pestis
Localisation: membrane outer membrane
Variants: T259I the substitution impairs fibrinolytic activity and plasminogen activation
Cloning: the mutant enzyme T259I is expressed in Escherichia coli XL1 Blue cells and in Yersinia pestis strain KIM D34 Yersinia pestis
Names used: beta-Pla; Pla
Organism: lineages Microtus and Angola

Feodorova, V.; Pankina, L.; Savostina, E.; Kuznetsov, O.; Konnov, N.; Sayapina, L.; Dentovskaya, S.; Shaikhutdinova, R.; Ageev, S.; Lindner, B.; Kondakova, A.; Kocharova, N.; Senchenkova, S.; Holst, O.; Pier, G.; Knirel, Y.; Anisimov, A.; Motin, V. Yersinia pestis live vaccine with improved characteristics (2009), Procedia Vaccinol., 1, 97-100.
Organisms: Yersinia pestis
Protein: EV line NIIEG
Natural substrates and products: plasminogen + H2O -> plasmin + ?
Variants: the acyltransferase gene mutant lpxM has an altered activity of plasminogen activator Pla
Names used: Pla protease

Haiko, J.; Laakkonen, L.; Westerlund-Wikstroem, B.; Korhonen, T.K. Molecular adaptation of a plant-bacterium outer membrane protease towards plague virulence factor Pla (2011), BMC Evol. Biol., 11, 43.
Organisms: Yersinia pestis
Protein: pla (P17811)
Substrates and products: alpha2-antiplasmin + H2O -> ? (a serpin); PAI-1 + H2O -> ? (a serpin); plasminogen + H2O -> plasmin + ?
Variants: swapping of ten amino acid residues at two surface loops of Pla and membrane protease Epo of the plant pathogenic Erwinia pyrifoliae introduces plasminogen activation capacity in Epo and inactivates the function in Pla
Crystal structure: comparison of the structure of Pla and the modeled structure of protease Epo of the plant pathogenic Erwinia pyrifoliae
Cloning: expression in Escherichia coli

Eren, E.; Murphy, M.; Goguen, J.; van den Berg, B. An active site water network in the plasminogen activator pla from Yersinia pestis (2010), Structure, 18, 809-818.
Organisms: Yersinia pestis
Protein: pla (P17811)
Reaction and mechanism: Converts human Glu-plasminogen to plasmin by cleaving the Arg560-/-Val peptide bond that is also hydrolysed by the mammalian u-plasminogen activator and t-plasminogen activator. Also cleaves arginyl bonds in other proteins (distribution of residues within the active site cleft strongly suggests that the arginine side chain of the substrate will bind in a deep, negatively charged pocket formed by Pla residues E29, D204, D206, and E217. The two valine residues C-terminal to the scissile bond will likely bind in the shallow, hydrophobic pocket located on the other side of the plane formed by the active site residues D84, H208, and the nucleophilic water molecule)
Variants: D86A (inactive, crystallization data)
Crystal structure: wild-type, to 1.9 A, and inactive mutant D86A, to 2.5 A resolution, respectively. The structure shows a water molecule located between active site residues D84 and H208, and a number of other water molecules. The R211 side-chain in loop L4 is close to the nucleophilic water and possibly involved in the stabilization of the oxyanion intermediate. Subtle conformational changes of H208 result from the binding of lipopolysaccharide to the outside of the barrel, explaining the unusual dependence of omptins on lipopolysaccharide for activity

Eren, E.; Van Den Berg, B. Structural basis for activation of an integral membrane protease by lipopolysaccharide (2012), J. Biol. Chem., 287, 23971-23976.
Organisms: Yersinia pestis
Protein: pla (P17811)
Crystal structure: co-crystal structure of lipopolysaccharide-free Pla in complex with the activation loop peptide of human plasminogen, its natural substrate. The structure shows that in the absence of lipopolysaccharide, the peptide substrate binds deep within the active site groove and displaces the nucleophilic water molecule, leading to inactivation

Ruback, E.; Lobo, L.A.; Franca, T.C.; Pascutti, P.G. Structural analysis of Pla protein from the biological warfare agent Yersinia pestis: docking and molecular dynamics of interactions with the mammalian plasminogen system (2013), J. Biomol. Struct. Dyn., 31, 477-484.
Organisms: Yersinia pestis
Crystal structure: molecular dynamics simulation of interaction with plasminogen. After a total of 8 ns, the predicted docked complex of plasminogen-palsminogen activator Pla shows the relaxation of the beta-barrel structure of Pla and the progressive approximation and stabilization between the cleavage site of plasmnogen into the extracellular loops of Pla, followed by the increase in the number of H bonds

Lane, M.C.; Lenz, J.D.; Miller, V.L.; J. Med. Microbiol. 62, 1124-1134 (2013) Proteolytic processing of the Yersinia pestis YapG autotransporter by the omptin protease Pla and the contribution of YapG to murine plague pathogenesis
Organisms: Yersinia pestis
Protein: pla (P17811)
Natural substrates and products: YapG + H2O -> ? (Yersinia pestis autotransporter YapG protein; product: sites K512, (K548-R549) and K594-R595 represent the primary cleavage sites of YapG, whereas sites K'558 and K'604 represent the secondary alternative cleavage sites)

van Lier, C.J.; Tiner, B.L.; Chauhan, S.; Motin, V.L.; Fitts, E.C.; Huante, M.B.; Endsley, J.J.; Ponnusamy, D.; Sha, J.; Chopra, A.K. Further characterization of a highly attenuated Yersinia pestis CO92 mutant deleted for the genes encoding Braun lipoprotein and plasminogen activator protease in murine alveolar and primary human macrophages (2015), Microb. Pathog., 80, 27-38.
Organisms: Yersinia pestis
Function: physiological function (the plasminogen activator Pla single and the Braun lipoprotein Lpp Pla double mutant are unable to survive efficiently in murine and human macrophages. The levels of Pla and its associated protease activity are not affected in the Lpp single mutant, and, likewise, deletion of the Pla gene from wild-type does not alter Lpp levels. The ability of the Lpp Pla double mutant to be phagocytized by macrophages, to stimulate production of tumor necrosis factor-alpha and interleukin-6, and to activate the nitric oxide killing pathways of the host cells remains unaltered when compared to the wild-type-infected macrophages. Macrophages infected with either the wild-type or the Lpp Pla double mutant are equally efficient in their uptake of zymosan particles)
Application: medicine (the Lpp Pla double mutant of Yersinia pestis CO92 is highly attenuated and it retains the ability to elicit innate and subsequent acquired immune responses in the host similar to that of wild-type CO92, which are highly desirable in a live-attenuated vaccine candidate)

Lawrenz, M.B.; Pennington, J.; Miller, V.L. Acquisition of omptin reveals cryptic virulence function of autotransporter YapE in Yersinia pestis (2013), Mol. Microbiol., 89, 276-287.
Organisms: Yersinia pestis
Protein: pla (P17811)
Natural substrates and products: YapE + H2O -> ? (Yersinia pestis autotransporter YapE protein; product: cleavage of YapE occurs in Yersinia pestis but not in the enteric Yersinia species, and requires the omptin Pla)
Function: physiological function (cleavage of Yersinia pestis autotransporter YapE by protease Pla is required to mediate bacterial aggregation and adherence to eukaryotic cells. Post-translation modification of YapE appears to be specific to Yersinia pestis. It was acquired along with the acquisition ofplasmid pPCP1 during the divergence of Yersinia pestis from Yersinia pseudotuberculosis, and is the first evidence of a mechanism to regulate bacterial adherence)
Names used: YapE

Simon, S.; Demeure, C.; Lamourette, P.; Filali, S.; Plaisance, M.; Creminon, C.; Volland, H.; Carniel, E. Fast and simple detection of Yersinia pestis applicable to field investigation of plague foci (2013), PLoS ONE, 8, e54947.
Organisms: Yersinia pestis
Application: analysis (development of a highly sensitive one-step PLA-enzyme immunoassay and an immunostrip, usable as a rapid test under field conditions. The PLA-immunometric tests allow a rapid and easy detection of Yersinia pestis in environmental and flea samples)

Smiley, S.T.; Szaba, F.M.; Kummer, L.W.; Duso, D.K.; Lin, J.S. Yersinia pestis Pla protein thwarts T cell defense against plague (2019), Infect. Immun., 87, e00126-19 .
Organisms: Yersinia pestis, Yersinia pestis D27
Protein: pla (P17811) [Yersinia pestis, Yersinia pestis D27]
Function: malfunction (introducing the single point mutation D206A into the active site of Pla suffices to render fully virulent Yersinia pestis susceptible to primed T-cells) [Yersinia pestis]; physiological function (the plasminogen activator Pla is a protease that promotes fibrin degradation and prevents T cell-mediated defense against fully virulent Yersinia pestis. Pla functions to thwart fibrin-dependent T-cell-mediated defense against plague by promoting fibrinolysis. The presence of primed CD8 T-cells can suffice to protect against a lethal dose (LD) of a virulent Yersinia pestis strain rendered deficient in Pla activity in a fibrin-dependent manner) [Yersinia pestis]
Variants: D206A (site-directed mutagenesis, introducing the single point mutation into the active site of Pla suffices to render fully virulent Yersinia pestis susceptible to primed T-cells. The protective capacity of YopE-specific CD8 T cells against CO92 Pla-D206A is abrogated in mice with low levels of tissue factor activity as well as in PAI-1/TAFI double knockout mice. In addition, YopE-specific CD8 T cells poorly protect wild-type mice treated with Coumadin, a pharmacologic anticoagulant that reduces production of fibrin) [Yersinia pestis]
Names used: Pla [Yersinia pestis]